Amyloidogenic vs non-amyloidogenic pathway
The Amyloid-β Pathway in Alzheimer’s Disease. Harald Hampel, et al. Mol Psychiatry. 2021;26(10):5481-5503. PMC8758495, F3

Amyloid Precursor Protein (APP) is a single transmembrane protein. For the non-amyloidogenic pathway (left), APP is cleaved by A Disintegrin And Metalloprotease (ADAM) family proteases to yield the membrane-tethered C83 fragment and extracellularly released soluble APP alpha (sAPPα). In the amyloidogenic pathway (right), APP is first cleaved by β-secretase (β-APP-cleaving enzyme-1 or BACE1). CTF-β fragment is subsequently cleaved by γ-secretase composed of Presenilin 1 or 2, Nicastrin, PEN2 and APH-1. This proteolytic processing releases amyloid-β into the extracellular space. APP intracellular domain (AICD) from the initial β-secretase cleavage is released into intracellular space. Adapted with permission from ref. [].

Candidate Homo sapiens genes, from OCR of the figure and alias matching: ADAM9, APP, BACE1
Candidate Mus musculus genes, from OCR of the figure and alias matching: Adam9, App, Bace1
